furafylline
Callitrichinae sp., Comparative Toxicogenomics Database, MeSH C050131

Furafylline results in decreased activity of protein:
- CYP1A2 (PMID 15766918)
